Terpenoid biosynthesis in Acremonium egyptiacum (Oospora egyptiaca)

Class: Secondary metabolite biosynthesis

Member: Prenyltransferase ascA, gene ascA, UniProt A0A455R413, EC 2.5.1.-
  orsellinate + (2E,6E)-farnesyl diphosphate => ilicicolinate B + diphosphate [RHEA:63012] PMID:30952781, PMID:35418536
  Cofactors: Mg(2+)
  Location: Membrane; Multi-pass membrane protein
  Evidence for the pathway: experimental (PMID:30952781, PMID:35418536)
Member: Non-canonical non-ribosomal peptide synthetase ascB, gene ascB, UniProt A0A455R7E6, EC 2.3.1.-
  ilicicolinate B + AH2 + ATP => ilicicolin B + A + AMP + diphosphate [RHEA:63080] PMID:30952781, PMID:35418536
  Evidence for the pathway: experimental (PMID:30952781, PMID:35418536)
Member: Non-reducing polyketide synthase ascC, gene ascC, UniProt A0A455R5P9, EC 2.3.1.-
  3 malonyl-CoA + acetyl-CoA + 2 H(+) => orsellinate + 3 CO2 + 4 CoA [RHEA:62972] PMID:30952781, PMID:35418536
  Evidence for the pathway: experimental (PMID:30952781, PMID:35418536)
Member: Flavin-dependent halogenase ascD, gene ascD, UniProt A0A455R7M0, EC 1.14.99.-
  ilicicolin B + FADH2 + chloride + O2 => ilicicolin A + FAD + 2 H2O + H(+) [RHEA:63084] PMID:30952781, PMID:35418536
  Evidence for the pathway: experimental (PMID:30952781, PMID:35418536)
Member: Bifunctional cytochrome P450/NADPH--P450 reductase ascE, gene ascE, UniProt A0A455R5H4, EC 1.14.14.-
  ilicicolin A + NADPH + O2 + H(+) => ilicicolin A epoxide + NADP(+) + H2O [RHEA:63092] PMID:30952781, PMID:35418536
  Cofactors: FAD, FMN, heme
  Function: Bifunctional cytochrome P450/NADPH--P450 reductase; part of the asc-1 gene cluster that mediates the biosynthesis both ascochlorin and ascofuranone, a strong inhibitor of cyanide-insensitive alternative oxidases and a promising drug candidate against African trypanosomiasis (PubMed:30952781, PubMed:35418536). The first step in the pathway is performed by the non-reducing polyketide synthase ascC that produces orsellinic acid by condensing acetyl-CoA with 3 malonyl-CoA units (PubMed:30952781, PubMed:35418536). Orsellinic acid is then prenylated by the prenyltransferase ascA to yield ilicicolinic acid B (PubMed:30952781, PubMed:35418536). Ilicicolinic acid B is further reduced to ilicicolin B by the reductase ascB (PubMed:30952781, PubMed:35418536). The halogenase ascD then chlorinates ilicicolin B to produce ilicicolin A which is converted to ilicicolin A epoxide by the cytochrome P450 monooxygenase ascE that catalyzes stereoselective epoxidation of the terminal double bond of the prenyl group (PubMed:30952781, PubMed:35418536). Ilicicolin A epoxide is the last common precursor for the biosynthesis of ascofuranone and ascochlorin (PubMed:30952781, PubMed:35418536). The terpene cyclase ascF produces a monocyclic terpene, and the cyclization reaction is proposed to be initiated by protonation of the terminal epoxide of ilicicolin A epoxide to generate a monocyclic tertiarycation, which is followed by a series of hydride and methyl shifts with abstraction of proton, leading to the formation of the (14S,15R,19R)-trimethylcyclohexanone ring structure of ilicicolin C, which is finally reduced to ascochlorin by the dehydrogenase ascG (PubMed:30952781). On the other hand, ilicicolin A epoxide is hydroxylated by the cytochrome P450 monooxygenase ascH, and the resultant product is cyclized by the terpene cyclase ascI to ascofuranol via protonation-initiated epoxide ring opening, which facilitates the 6-endo-tet cyclization to form the tetrahy-drofuran ring (PubMed:30952781, PubMed:35418536). Finally, ascofuranol is oxidized into ascofuranone by ascJ (PubMed:30952781, PubMed:35418536).
  Evidence for the pathway: experimental (PMID:30952781, PMID:35418536)
Member: Terpene cyclase ascF, gene ascF, UniProt A0A455RAK9, EC 5.4.99.-
  ilicicolin A epoxide => ilicicolin C [RHEA:63096] PMID:30952781
  Location: Membrane; Multi-pass membrane protein
  Evidence for the pathway: experimental (PMID:30952781)
Member: Cytochrome P450 monooxygenase ascG, gene ascG, UniProt A0A455R4X0, EC 1.14.14.-
  ilicicolin C + NADPH + O2 + H(+) => ascochlorin + NADP(+) + 2 H2O [RHEA:63100] PMID:30952781
  Cofactors: heme
  Location: Membrane; Single-pass membrane protein
  Function: Cytochrome P450 monooxygenase; part of the asc-1 gene cluster that mediates the biosynthesis of both ascochlorin and ascofuranone, a strong inhibitor of cyanide-insensitive alternative oxidases and a promising drug candidate against African trypanosomiasis (PubMed:30952781). The first step in the pathway is performed by the non-reducing polyketide synthase ascC that produces orsellinic acid by condensing acetyl-CoA with 3 malonyl-CoA units (PubMed:30952781). Orsellinic acid is then prenylated by the prenyltransferase ascA to yield ilicicolinic acid B (PubMed:30952781). Ilicicolinic acid B is further reduced to ilicicolin B by the reductase ascB (PubMed:30952781). The halogenase ascD then chlorinates ilicicolin B to produce ilicicolin A which is converted to ilicicolin A epoxide by the cytochrome P450 monooxygenase ascE that catalyzes stereoselective epoxidation of the terminal double bond of the prenyl group (PubMed:30952781). Ilicicolin A epoxide is the last common precursor for the biosynthesis of ascofuranone and ascochlorin (PubMed:30952781). The terpene cyclase ascF produces a monocyclic terpene, and the cyclization reaction is proposed to be initiated by protonation of the terminal epoxide of ilicicolin A epoxide to generate a monocyclic tertiarycation, which is followed by a series of hydride and methyl shifts with abstraction of proton, leading to the formation of the (14S,15R,19R)-trimethylcyclohexanone ring structure of ilicicolin C, which is finally reduced to ascochlorin by the dehydrogenase ascG (PubMed:30952781). On the other hand, ilicicolin A epoxide is hydroxylated by the cytochrome P450 monooxygenase ascH, and the resultant product is cyclized by the terpene cyclase ascI to ascofuranol via protonation-initiated epoxide ring opening, which facilitates the 6-endo-tet cyclization to form the tetrahy-drofuran ring (PubMed:30952781). Finally, ascofuranol is oxidized into ascofuranone by ascJ (PubMed:30952781).
  Evidence for the pathway: experimental (PMID:30952781)
Member: Cytochrome P450 monooxygenase ascH, gene ascH, UniProt A0A455R624, EC 1.14.14.-
  ilicicolin A epoxide + NADPH + O2 + H(+) => 16-hydroxy-ilicicolin A epoxide + NADP(+) + H2O [RHEA:63104] PMID:30952781, PMID:35418536
  Cofactors: heme
  Location: Membrane; Single-pass membrane protein
  Evidence for the pathway: experimental (PMID:30952781, PMID:35418536)
Member: Terpene cyclase ascI, gene ascI, UniProt A0A455R4Z0, EC 5.4.99.-
  16-hydroxy-ilicicolin A epoxide => ascofuranol [RHEA:63108] PMID:30952781, PMID:35418536
  Location: Membrane; Multi-pass membrane protein
  Evidence for the pathway: experimental (PMID:30952781, PMID:35418536)
Member: Short-chain dehydrogenase/reductase ascJ, gene ascJ, UniProt A0A455R5K2, EC 1.1.99.-
  ascofuranol + A => ascofuranone + AH2 [RHEA:63112] PMID:30952781, PMID:35418536
  Function: Short-chain dehydrogenase/reductase; part of the asc-2 gene cluster that mediates the biosynthesis of ascofuranone, a strong inhibitor of cyanide-insensitive alternative oxidases and a promising drug candidate against African trypanosomiasis (PubMed:30952781, PubMed:35418536). The first step in the pathway is performed by the non-reducing polyketide synthase ascC that produces orsellinic acid by condensing acetyl-CoA with 3 malonyl-CoA units (PubMed:30952781, PubMed:35418536). Orsellinic acid is then prenylated by the prenyltransferase ascA to yield ilicicolinic acid B (PubMed:30952781, PubMed:35418536). Ilicicolinic acid B is further reduced to ilicicolin B by the reductase ascB (PubMed:30952781, PubMed:35418536). The halogenase ascD then chlorinates ilicicolin B to produce ilicicolin A which is converted to ilicicolin A epoxide by the cytochrome P450 monooxygenase ascE that catalyzes stereoselective epoxidation of the terminal double bond of the prenyl group (PubMed:30952781, PubMed:35418536). Ilicicolin A epoxide is the last common precursor for the biosynthesis of ascofuranone and ascochlorin (PubMed:30952781, PubMed:35418536). The terpene cyclase ascF produces a monocyclic terpene, and the cyclization reaction is proposed to be initiated by protonation of the terminal epoxide of ilicicolin A epoxide to generate a monocyclic tertiarycation, which is followed by a series of hydride and methyl shifts with abstraction of proton, leading to the formation of the (14S,15R,19R)-trimethylcyclohexanone ring structure of ilicicolin C, which is finally reduced to ascochlorin by the dehydrogenase ascG (PubMed:30952781). On the other hand, ilicicolin A epoxide is hydroxylated by the cytochrome P450 monooxygenase ascH, and the resultant product is cyclized by the terpene cyclase ascI to ascofuranol via protonation-initiated epoxide ring opening, which facilitates the 6-endo-tet cyclization to form the tetrahy-drofuran ring (PubMed:30952781, PubMed:35418536). Finally, ascofuranol is oxidized into ascofuranone by ascJ (PubMed:30952781, PubMed:35418536).
  Evidence for the pathway: experimental (PMID:30952781, PMID:35418536)
